SGC(A3-B2) (Soluble guanylyl cyclase (alpha 3 - beta 2) NO receptor)
Signalling relations curated in SPIKE. Organism: Homo sapiens.
NO receptor

- Complex with members: GUCY1A1, GUCY1B2
- Upstream: NO activates (+) SGC(A3-B2) by transcription regulation, acting on GUCY1A1 [Roy 2006, PMID 16882726]
- Downstream: SGC(A3-B2) activates (+) cGMP [Zabel 1998, PMID 9742212]